A human signalling or metabolic network element (an asterisk marks a variant)

Definition
(CCL27,CCL28) -> CCR10

Steps
Step 1: (CCL27,CCL28) activates CCR10.

Genes
- CCL27; C-C motif chemokine ligand 27 (GeneID 10850)
- CCL28; C-C motif chemokine ligand 28 (GeneID 56477)
- CCR10; C-C motif chemokine receptor 10 (GeneID 2826)

The network described above: CCL27/28 to CCR10 signaling
KEGG network element N01225, Homo sapiens
Type: Reference

Network maps
- Cytokine-cytokine receptor interaction (viruses) (nt06150)

Pathways
- Cytokine-cytokine receptor interaction (hsa04060)

References
- Turner MD et al. Cytokines and chemokines: At the crossroads of cell signalling and inflammatory disease. Biochim Biophys Acta 1843:2563-2582 (2014) doi:10.1016/j.bbamcr.2014.05.014
